EC 3.2.1.106: mannosyl-oligosaccharide glucosidase (BRENDA) (part 2 of 3)

Metals and ions:
- metal ions not required; Saccharomyces cerevisiae, Bos taurus, Entamoeba histolytica, Homo sapiens, Sus scrofa [Bause E.; Erkens 1986, Zamarripa-Morales 1999, Kalz-Fuller 1995, Shailubhai 1987, Bause 1989, Schweden 1986]
- no requirement for divalent cations; Saccharomyces cerevisiae, Rattus norvegicus, Mammalia, Vigna radiata [Kilker 1981, Grinna 1979, Herscovics 1999a, Herscovics 1999b, Szumilo 1986]
- phosphate (activation up to 25 mM); Bos taurus [Shailubhai 1987]
- phosphate activation; Gallus gallus [Elting 1980]

Activators (+):
- no significant activation by phospholipids; Bos taurus [Shailubhai 1987]
- Brij 35 (at 0.12%: 98% activation); Entamoeba histolytica [Zamarripa-Morales 1999]
- Lubrol Px (activation); Rattus norvegicus, Bos taurus [Shailubhai 1987, Shailubhai 1991]
- NP-40 crude enzyme: 3 to 10fold activation; Gallus gallus [Elting 1980]
- Triton X-100; Saccharomyces cerevisiae, Rattus norvegicus, Bos taurus [Jiang 1996, Shailubhai 1987]
- Triton X-100 (0.2% Triton X-100: 4 to 5fold activation, glucosidase I releases in a soluble form by treating microsomal particles with 1.5% Triton X-100, not an absolute requirement for Triton X-100); Vigna radiata [Szumilo 1986]
- Triton X-100 (77% activation); Entamoeba histolytica [Zamarripa-Morales 1999]
- Triton X-100 (about 45% activation of membrane-bound activity, maximum stimulation of membrane-bound activity at 0.5% Triton X-100, no activation of soluble activity); Saccharomyces cerevisiae [Kilker 1981, Herscovics 1999b]
- Triton X-100 (activation, maximal activity in the presence of 0.5-2 mg/ml Triton X-100); Sus scrofa [Rush 1998]
- Triton X-100 (activation, maximal activity in the presence of 5-10 mg/ml Triton X-100); Rattus norvegicus [Rush 1998]
- Triton X-100 (activation, maximal at 0.5% Triton X-100); Bos taurus [Hettkamp 1982]
- Triton X-100 (activation, required in order to measure glucosidase activity); Rattus norvegicus [Grinna 1979]
- Triton X-100 (several-fold activation); Bos taurus [Hettkamp 1984, Hettkamp 1982]

Inhibitors (-):
- 2-deoxyglucose, 3-deoxyglucose or 6-deoxyglucose do not have any effect on the enzyme activity; the enzyme is completely insensitive to diethyl pyrocarbonate; Candida albicans [Frade-Perez 2010]
- inhibition of glucosidase I as a function of pH, pH dependence of inhibition, the inhibiting species is the cationic form of the inhibitor; no inhibition by EDTA; Bos taurus [Schweden 1986]
- inhibitors of processing glucosidase enhances anti CD3-induced interleukin-2 production and cause an accumulation of glucose-containing high-mannose-type oligosaccharides and suppress the secretion of interleukin-4, interferon-gamma and interleukin-5. Processing inhibitors inhibit the N-linked oligosaccharide processing of cytokines, inhibition of processing enzyme glucosidase I induces a decreased secretion of cytokines with N-linked oligosaccharides; Mus musculus [Kosuge 2000]
- no inhibition by 1 mM EDTA or 1 mM o-phenanthroline; Saccharomyces cerevisiae, Sus scrofa [Bause E.; Erkens 1986, Bause 1989]
- no inhibition by 1-deoxymannojirimycin; Homo sapiens, Sus scrofa [Kalz-Fuller 1995]
- no inhibition by EDTA; Rattus norvegicus [Grinna 1979, Shailubhai 1987]
- no inhibition by alpha,alpha'-bipyridyl and o-phenanthroline; no inhibition by EDTA; no significant inhibition by nigerose, Glc(alpha1-3)Glc disaccharide, maltose, gentibiose, cellobiose, sucrose; Bos taurus [Shailubhai 1987]
- no inhibition by alpha-1,3-, alpha-1,4-, and alpha-1,6-linked glucose disaccharides; no inhibition by EDTA; no inhibition by nigerose, maltose, isomaltose at 2 mM; no inhibition by swainsonine, deoxymannojirimycin or 1,4-dideoxy-1,4-imino-D-mannitol; Vigna radiata [Szumilo 1986]
- no inhibition by bromoconduritol; Mammalia [Herscovics 1999a]
- no inhibition by conduritol B epoxide, bromoconduritols a and B, acarbose at 1 mM; Bos taurus [Hettkamp 1982]
- no inhibition by dithiothreitol, 2-mercaptoethanol, Mg2+, Mn2+, EDTA, potassium phosphate; Saccharomyces cerevisiae [Kilker 1981]
- 1-deoxymannojirimycin (very slight inhibition, Ki = 0.19 mM); Bos taurus [Schweden 1986]
- 1-deoxynojirimycin; Homo sapiens, Mammalia, Rattus norvegicus, Mus musculus, Saccharomyces cerevisiae, Candida albicans, Aspergillus brasiliensis [Herscovics 1999a, Rush 1998, Kosuge 2000, Simons 1998, Romero 1997, Shailubhai 1987, Frade-Perez 2010, Miyazaki 2011]
- 1-deoxynojirimycin (0.01 mM: 50% inhibition); Sus scrofa [Rush 1998]
- 1-deoxynojirimycin (0.01 mM: 80% inhibition; strong inhibition); Bos taurus [Hettkamp 1982]
- 1-deoxynojirimycin (50% inhibition); Entamoeba histolytica [Zamarripa-Morales 1999]
- 1-deoxynojirimycin (strong inhibition); Bos taurus, Saccharomyces cerevisiae, Mammalia, Vigna radiata, Homo sapiens, Sus scrofa [Bause E.; Erkens 1986, Hettkamp 1984, Herscovics 1999b, Szumilo 1986, Kalz-Fuller 1995, Shailubhai 1987, Bause 1989]
- 1-deoxynojirimycin (strong inhibition; strong inhibition, Ki = 0.0001 mM); Bos taurus [Schweden 1986]
- 1-deoxynojirimycin (strong inhibition; strong inhibition, Ki = 0.0021 mM); Sus scrofa [Bause 1989]
- 2,5-Dihydroxymethyl-3,4-dihydroxypyrrolidine (plant pyrrolidine alkaloid, DMDP, 0.04 mM: 50% inhibition); Vigna radiata [Szumilo 1986]
- 2,6-anhydro-1-benzamide-D-glycero-D-ido-heptitol (18.2% inhibition at 1 mM); Rattus norvegicus [Hakamata 2004]
- 4-nitrophenyl-2-deoxy-alpha-D-glucopyranoside (56.2% inhibition at 5 mM); Rattus norvegicus [Hakamata 2004]
- 4-nitrophenyl-3-deoxy-alpha-D-glucopyranoside (71.7% inhibition at 5 mM); Rattus norvegicus [Hakamata 2004]
- 4-nitrophenyl-4-deoxy-alpha-D-glucopyranoside (18.5% inhibition at 5 mM); Rattus norvegicus [Hakamata 2004]
- 4-nitrophenyl-5-deoxy-alpha-D-glucopyranoside (22.2% inhibition at 5 mM); Rattus norvegicus [Hakamata 2004]
- 4-nitrophenyl-6-deoxy-alpha-D-glucopyranoside (32.3% inhibition at 5 mM); Rattus norvegicus [Hakamata 2004]
- Ag+ (potent inhibitor, inhibition reversed by adding an excess of dithiothreitol); Bos taurus [Shailubhai 1987]
- australine (39% inhibition at 0.02 mM); Candida albicans [Frade-Perez 2010]
- bromoconduritol (22% inhibition at 0.02 mM); Candida albicans [Frade-Perez 2010]
- castanospermine; Mammalia, Saccharomyces cerevisiae, Candida albicans, Homo sapiens [Herscovics 1999a, Herscovics 1999b, Simons 1998, Romero 1997, Frade-Perez 2010, Sadat 2014]
- castanospermine (15% inhibition); Entamoeba histolytica [Zamarripa-Morales 1999]
- castanospermine (plant indolizidine alkaloid, strong inhibition); Vigna radiata [Szumilo 1986]
- chloride (inhibitory above 0.3 M, 0.5 M: 30% inhibition); Vigna radiata [Szumilo 1986]
- CM-9-78; Bovine viral diarrhea virus 1, Dengue virus, West Nile virus [Chang 2009]
- Co2+ (potent inhibitor, inhibition reversed by adding an excess of dithiothreitol); Bos taurus [Shailubhai 1987]
- Co2+ (quite inhibitory); Vigna radiata [Szumilo 1986]
- Cu2+; Bos taurus [Bause 1989]
- Cu2+ (partial inhibition); Sus scrofa [Bause 1989]
- Cu2+ (potent inhibitor, inhibition reversed by adding an excess of dithiothreitol); Bos taurus [Shailubhai 1987]
- Cu2+ (quite inhibitory); Vigna radiata [Szumilo 1986]
- D-glucose; Candida albicans [Frade-Perez 2010]
- D-glucose (5 mM: 25% inhibition); Rattus norvegicus [Grinna 1979]
- D-glucose (no significant inhibition, 10 mM: 13% inhibition); Bos taurus [Shailubhai 1987]
- D-mannose (1 mM: 4% inhibition, 25 mM: 60% inhibition); Rattus norvegicus [Grinna 1980]
- D-mannose (10 mM: no inhibition); Bos taurus [Shailubhai 1987]
- D-mannose (5 mM: 25% inhibition); Rattus norvegicus [Grinna 1979]
- deoxynojirimycin; Homo sapiens [Sadat 2014]
- diethyl dicarbonate (55% inhibition at 1 mM after 30 min); Saccharomyces cerevisiae [Dhanawansa 2002]
- ethanolamine; Vigna radiata [Szumilo 1986]
- ethyl-3-(3-(dimethylamino)propyl)carbodiimide (90% inhibition at 50 mM after 60 min at pH 6.8, 4°C, preincubation with deoxynorjirmycin prevents); Saccharomyces cerevisiae [Dhanawansa 2002]
- glycerol (2% or higher: 25% or more inhibition); Vigna radiata [Szumilo 1986]
- heavy-metal ions (potent inhibitors, inhibition reversed by adding an excess of dithiothreitol); Bos taurus [Shailubhai 1987]
- Hg2+ (potent inhibitor, inhibition reversed by adding an excess of dithiothreitol); Bos taurus [Shailubhai 1987]
- kojibiose; Saccharomyces cerevisiae, Aspergillus brasiliensis [Herscovics 1999b, Dhanawansa 2002, Miyazaki 2011]
- kojibiose (0.5 mM: 50% inhibition; alpha-1,2-linked glucose disaccharide); Vigna radiata [Szumilo 1986]
- kojibiose (1 mM: 76% inhibition; alpha-1,2-linked glucose disaccharide); Bos taurus [Shailubhai 1987]
- kojibiose (alpha-1,2-linked glucose disaccharide); Bos taurus, Saccharomyces cerevisiae [Bause E.; Erkens 1986, Bause 1989]
- kojibiose (alpha-1,2-linked glucose disaccharide; Ki = 0.095 mM); Sus scrofa [Bause 1989]
- Man9GlcNAc (1 mM thyroglobulin-derived Man9GlcNAc: 22% inhibition); Rattus norvegicus [Grinna 1980]
- mannose; Candida albicans [Frade-Perez 2010]
- Mg2+ (slight inhibition); Entamoeba histolytica [Zamarripa-Morales 1999]
- Mn2+ (slight inhibition); Entamoeba histolytica [Zamarripa-Morales 1999]
- N,N-dimethyl-1-deoxynojirimycin (specific inhibitor; strong inhibition); Homo sapiens, Sus scrofa [Kalz-Fuller 1995]
- N,N-dimethyl-1-deoxynojirimycin (strong inhibition); Bos taurus, Homo sapiens [Hettkamp 1984, Bause 1989]
- N,N-dimethyl-1-deoxynojirimycin (strong inhibition; strong inhibition, Ki = 0.0004 mM); Bos taurus [Schweden 1986]
- N,N-dimethyl-1-deoxynojirimycin (strong inhibition; strong inhibition, Ki = 0.0005 mM); Sus scrofa [Bause 1989]
- N-(5-carboxypentyl)-1-deoxynojirimycin; Bos taurus [Shailubhai 1987]
- N-(5-carboxypentyl)-1-deoxynojirimycin (slight inhibition); Bos taurus [Hettkamp 1984]
- N-(5-carboxypentyl)-1-deoxynojirimycin (strong inhibition); Bos taurus, Saccharomyces cerevisiae [Bause E.; Erkens 1986, Bause 1989]
- N-(5-carboxypentyl)-1-deoxynojirimycin (strong inhibition; strong inhibition, Ki = 0.0005 mM); Bos taurus [Schweden 1986]
- N-(5-carboxypentyl)-1-deoxynojirimycin (strong inhibition; strong specific inhibition, Ki = 0.00045 mM); Sus scrofa [Bause 1989]
- N-(6'-(2'',4''-dinitrophenylamino)hexyl)-1-deoxynojirimycin; Rattus norvegicus [Rawlings 2009]
- N-(6'-(4''-azido-2''-nitrophenylamino)hexyl)-1-deoxynojirimycin (highly potent inhibitor of alpha-glucosidase I); Rattus norvegicus [Rawlings 2009]
- N-5-carboxypentyl-1-deoxymannojirimycin (very slight inhibition, Ki = 0.1 mM); Bos taurus [Schweden 1986]
- N-butyl-1-deoxynojirimycin (strong inhibition, Ki = 0.00009 mM); Bos taurus [Schweden 1986]
- N-butyl-deoxynojirimycin; Bovine viral diarrhea virus 1, Dengue virus, West Nile virus, Rattus norvegicus [Chang 2009, Rawlings 2009]
- N-butyldeoxynojirimycin; Homo sapiens [Sadat 2014]
- N-decanoyl-1-deoxynojirimycin (very slight inhibition, Ki = 0.07 mM); Bos taurus [Schweden 1986]
- N-decyl-1-deoxynojirimycin (strong inhibition, Ki = 0.0004 mM); Bos taurus [Schweden 1986]
- N-dodecyl-1-deoxynojirimycin (slight inhibition); Bos taurus [Hettkamp 1984]
- N-ethylmaleimide; Candida albicans [Frade-Perez 2010]
- N-ethylmaleimide (inhibition when membranes are disrupted with Lubrol PX or saponin, inhibition abolished completely in the presence of dithiothreitol); Rattus norvegicus [Shailubhai 1991]
- N-hexyl-1-deoxynojirimycin (strong inhibition, Ki = 0.00013 mM); Bos taurus [Schweden 1986]
- N-methyl-1-deoxymannojirimycin (very slight inhibition, Ki = 0.017 mM); Bos taurus [Schweden 1986]
- N-methyl-1-deoxynojirimycin; Mus musculus [Kosuge 2000]
- N-methyl-1-deoxynojirimycin (strong inhibition); Bos taurus, Saccharomyces cerevisiae [Bause E.; Erkens 1986, Hettkamp 1984]
- N-methyl-1-deoxynojirimycin (strong inhibition; strong inhibition, Ki = 0.00007 mM); Bos taurus [Schweden 1986]
- N-nonyl-deoxynojirimycin; Bovine viral diarrhea virus 1, Dengue virus, West Nile virus [Chang 2009]
- nigerose; Aspergillus brasiliensis [Miyazaki 2011]
- no inhibition by alpha- or beta-linked glucose disaccharides; no inhibition by methyl-beta-D-glucoside, sophorose laminaribiose, cellobiose, gentiobiose and methyl-alpha-D-glucoside; Gallus gallus [Elting 1980]
- Nojirimycin (potent inhibitor); Bos taurus [Hettkamp 1984]
- Nojirimycin (strong inhibition, 0.1 mM: 40% inhibition, 0.16 mM: 50% inhibition); Bos taurus [Hettkamp 1982]
- octyl-beta-glucoside; Entamoeba histolytica [Zamarripa-Morales 1999]
- octyl-beta-glucoside (10 mM: 90% inhibition); Saccharomyces cerevisiae [Kilker 1981]
- OSL-95II; Bovine viral diarrhea virus 1, Dengue virus, West Nile virus [Chang 2009]
- p-Aminophenyl-beta-thioglucoside (100 mM: 73% inhibition); Saccharomyces cerevisiae [Kilker 1981]
- p-nitrophenyl-alpha-D-glucoside; Rattus norvegicus [Shailubhai 1987]
- p-nitrophenyl-alpha-D-glucoside (0.0005 mM: 19% inhibition); Bos taurus [Shailubhai 1987]
- p-nitrophenyl-alpha-D-glucoside (5 mM); Rattus norvegicus [Grinna 1979]
- p-nitrophenyl-beta-D-glucoside; Rattus norvegicus [Shailubhai 1987]
- p-nitrophenyl-beta-D-glucoside (0.0005 mM: 14% inhibition); Bos taurus [Shailubhai 1987]
- p-nitrophenyl-beta-D-glucoside (5 mM); Rattus norvegicus [Grinna 1979]
- PBDNJ0801; Bovine viral diarrhea virus 1, Dengue virus, West Nile virus [Chang 2009]
- PBDNJ0803; Bovine viral diarrhea virus 1, Dengue virus, West Nile virus [Chang 2009]
- PBDNJ0804; Bovine viral diarrhea virus 1, Dengue virus, West Nile virus [Chang 2009]
- phosphate (inhibitory above 0.3 M, 0.5 M: 30% inhibition); Vigna radiata [Szumilo 1986]
- SDS (strong inhibition); Entamoeba histolytica [Zamarripa-Morales 1999]
- sulfate (0.1-0.2 M: 15-20% inhibition, somewhate more inhibitory at higher concentrations); Vigna radiata [Szumilo 1986]
- tricine; Vigna radiata [Szumilo 1986]
- Tris; Saccharomyces cerevisiae [Herscovics 1999b]
- Tris (20 mM: 50% inhibition); Vigna radiata [Szumilo 1986]
- Tris/maleate (10 mM: 60% inhibition); Saccharomyces cerevisiae [Kilker 1981]
- Trypsin (up to 40% inhibition in the presence of Lubrol PX, without Lubrol PX: no inhibition); Rattus norvegicus [Shailubhai 1991]
- Zn2+ (potent inhibitor, inhibition reversed by adding an excess of dithiothreitol); Bos taurus [Shailubhai 1987]
- Zn2+ (quite inhibitory); Vigna radiata [Szumilo 1986]

Ki:
- 0.00007 mM for N-methyl-1-deoxynojirimycin; Bos taurus [Schweden 1986]
- 0.00009 mM for N-butyl-1-deoxynojirimycin (strong inhibition); Bos taurus [Schweden 1986]
- 0.00013 mM for N-hexyl-1-deoxynojirimycin (strong inhibition); Bos taurus [Schweden 1986]
- 0.0004 mM for N-decyl-1-deoxynojirimycin (strong inhibition); Bos taurus [Schweden 1986]
- 0.00045 mM for N-(5-carboxypentyl)-1-deoxynojirimycin (strong specific inhibition); Sus scrofa [Bause 1989]
- 0.0005 mM for N,N-dimethyl-1-deoxynojirimycin (strong inhibition); Sus scrofa [Bause 1989]
- 0.01 mM for 1-deoxynojirimycin; Sus scrofa [Rush 1998]
- 0.017 mM for N-methyl-1-deoxymannojirimycin (very slight inhibition); Bos taurus [Schweden 1986]
- 0.04 mM for 2,5-Dihydroxymethyl-3,4-dihydroxypyrrolidine (plant pyrrolidine alkaloid, DMDP); Vigna radiata [Szumilo 1986]
- 0.07 mM for N-decanoyl-1-deoxynojirimycin (very slight inhibition); Bos taurus [Schweden 1986]
- 0.1 mM for N-5-carboxypentyl-1-deoxymannojirimycin (very slight inhibition); Bos taurus [Schweden 1986]
- 0.16 mM for Nojirimycin; Bos taurus [Hettkamp 1982]
- 0.19 mM for 1-deoxymannojirimycin (very slight inhibition); Bos taurus [Schweden 1986]
- 0.5 mM for kojibiose; Vigna radiata [Szumilo 1986]
- 0.8 mM for kojibiose (pH 6.8, 37°C); Saccharomyces cerevisiae [Dhanawansa 2002]

IC50:
- 0.000017 mM for N-(6'-(4''-azido-2''-nitrophenylamino)hexyl)-1-deoxynojirimycin; Rattus norvegicus [Rawlings 2009]
- 0.000108 mM for N-(6'-(2'',4''-dinitrophenylamino)hexyl)-1-deoxynojirimycin; Rattus norvegicus [Rawlings 2009]
- 0.00068 mM for N-butyl-deoxynojirimycin; Rattus norvegicus [Rawlings 2009]
- 0.0027 mM for castanospermine (in 10 mM sodium phosphate buffer pH 7.0 and at 37°C); Candida albicans [Frade-Perez 2010]
- 0.0029 mM for 1-deoxynojirimycin (in 10 mM sodium phosphate buffer pH 7.0 and at 37°C); Candida albicans [Frade-Perez 2010]
- 0.02 mM for 1-deoxynojirimycin (in 20 mM sodium phosphate, pH 7.0, at 25°C); Aspergillus brasiliensis [Miyazaki 2011]
- 0.02 mM for kojibiose (in 20 mM sodium phosphate, pH 7.0, at 25°C); Aspergillus brasiliensis [Miyazaki 2011]
- 1.9 mM for nigerose (in 20 mM sodium phosphate, pH 7.0, at 25°C); Aspergillus brasiliensis [Miyazaki 2011]
- 2.2 mM for N-ethylmaleimide (in 10 mM sodium phosphate buffer pH 7.0 and at 37°C); Candida albicans [Frade-Perez 2010]
- 2.9 mM for D-glucose (in 10 mM sodium phosphate buffer pH 7.0 and at 37°C); Candida albicans [Frade-Perez 2010]
- 9.1 mM for mannose (in 10 mM sodium phosphate buffer pH 7.0 and at 37°C); Candida albicans [Frade-Perez 2010]

KM:
- 50% increased Km-Value of the modified enzyme; Homo sapiens [Zhu 2009]
- kinetic data; Sus scrofa, Bos taurus [Bause 1989, Schweden 1986]
- 0.0042 mM for Glcalpha(1->2)Glcalpha(1->3)Glcalpha(1->3)Manalpha(1->2)Manalpha(1->2)Manalpha(1->3)Manbeta(1->4)GlcNacbeta(1->4)GlcNacbeta-pyridylamine (in 20 mM sodium phosphate, pH 7.0, at 25°C); Aspergillus brasiliensis [Miyazaki 2011]
- 0.0061 mM for Glc3Man9GlcNAc2-pyridylamine (in 20 mM sodium phosphate, pH 7.0, at 25°C); Aspergillus brasiliensis [Miyazaki 2011]
- 0.036 mM for 4-methylumbelliferyl-alpha-D-glucoside; Entamoeba histolytica [Zamarripa-Morales 1999]
- 0.133 mM for 4-methylumbelliferyl alpha-D-glucopyranoside (in 10 mM sodium phosphate buffer pH 7.0 and at 37°C); Candida albicans [Frade-Perez 2010]
- 230 mM for nigerose; Escherichia coli [Kurakata 2008]

kcat:
- 1100 s-1 for Glcalpha(1->2)Glcalpha(1->3)Glcalpha(1->3)Manalpha(1->2)Manalpha(1->2)Manalpha(1->3)Manbeta(1->4)GlcNacbeta(1->4)GlcNacbeta-pyridylamine (in 20 mM sodium phosphate, pH 7.0, at 25°C); Aspergillus brasiliensis [Miyazaki 2011]
- 1450 s-1 for Glc3Man9GlcNAc2-pyridylamine (in 20 mM sodium phosphate, pH 7.0, at 25°C); Aspergillus brasiliensis [Miyazaki 2011]

Specific activity:
- 140 µmol/min/mg (Cwht1p); Saccharomyces cerevisiae [Faridmoayer 2007]
- 2.6 µmol/min/mg (soluble activity); Saccharomyces cerevisiae [Kilker 1981]
- 3000 µmol/min/mg (soluble alpha-glucosidase I); Saccharomyces cerevisiae [Faridmoayer 2007]
- 3130 µmol/min/mg; Saccharomyces cerevisiae [Faridmoayer 2004]
- 3600 µmol/min/mg (Cwht1p, purified 7.4fold); Saccharomyces cerevisiae [Faridmoayer 2007]
- 4.2 µmol/min/mg (tgGAA); Cricetulus griseus [McVie-Wylie 2008]
- 4.3 µmol/min/mg (isoenzyme CHO-GAA); Cricetulus griseus [McVie-Wylie 2008]
- 4.5 µmol/min/mg (isoenzyme HP-GAA); Cricetulus griseus [McVie-Wylie 2008]
- 5.5 µmol/min/mg (membrane-bound activity, with Triton X-100); Saccharomyces cerevisiae [Kilker 1981]
- 8550 µmol/min/mg; Saccharomyces cerevisiae [Dhanawansa 2002]

Function:
- malfunction (genetic defects in the gene encoding mannosyl-oligosaccharide glucosidase cause the rare congenital disorder of glycosylation type IIb); Homo sapiens [Sadat 2014]
- malfunction (mutation of the enzyme entirely blocks N-glycan maturation and inhibited high-mannose N-glycan formation. The mutant exhibits severe defects in root cell division and elongation, resulting in a short-root phenotype. In addition, mutant plants have impaired root hair formation and elongation, and reduced root epidemic cell wall thickness due to decreased cellulose synthesis); Oryza sativa [Wang 2014]
- physiological function (alpha-glucosidase I is required for normal cell wall composition, and virulence of Candida albicans); Candida albicans [Frade-Perez 2010]
- physiological function (involvement of the enzyme in N-glycan formation is required for auxin-mediated root development in rice); Oryza sativa [Wang 2014]

Localisation:
- X-2180, equally distributed between particulate and supernatant fractions; Saccharomyces cerevisiae [Kilker 1981, Herscovics 1999b]
- membrane orientation; Rattus norvegicus [Shailubhai 1991]
- specific antibodies against glucosidase I allow subcellular localization of glucosidase I; Bos taurus [Shailubhai 1987]
- subcellular distribution and orientation; Rattus norvegicus [Grinna 1979, Shailubhai 1991]
- subcellular localization; Homo sapiens, Sus scrofa, Saccharomyces cerevisiae, Rattus norvegicus [Kalz-Fuller 1995, Jiang 1996, Shailubhai 1991]
- topological studies; Rattus norvegicus, Sus scrofa [Rush 1998]
- transmembrane, endoplasmic reticular N-linked glycoprotein with distinct domains within its structure. It contains distinct membrane anchoring and luminally oriented catalytic domains, the enzyme has a cytoplasmically exposed tail; Rattus norvegicus [Shailubhai 1991]
- endoplasmic reticulum; Bos taurus, Vigna radiata, Homo sapiens, Saccharomyces cerevisiae, Rattus norvegicus, Mus musculus, Candida albicans, Arabidopsis thaliana, Oryza sativa [Hettkamp 1984, Szumilo 1986, Kalz-Fuller 1996, Simons 1998, Romero 1997, Shailubhai 1987, Ruddock 2006, Frade-Perez 2010, Boulaflous 2009, Rawlings 2009, Sadat 2014, Wang 2014]
- endoplasmic reticulum (catalytic site/active centre located at lumenal side of endoplasmic reticulum); Rattus norvegicus, Sus scrofa, Homo sapiens [Rush 1998, Kalz-Fuller 1995, Shailubhai 1991]
- endoplasmic reticulum (cisternal surface of endoplasmic reticulum); Rattus norvegicus [Grinna 1980]
- endoplasmic reticulum (endoplasmic reticulum vesicles); Rattus norvegicus, Sus scrofa [Rush 1998]
- endoplasmic reticulum (endoplasmic reticulum-resident glycoprotein); Mammalia, Homo sapiens, Saccharomyces cerevisiae, Sus scrofa, Rattus norvegicus [Herscovics 1999a, Herscovics 1999b, Kalz-Fuller 1995, Jiang 1996, Shailubhai 1991, Bause 1989]
- endoplasmic reticulum (rough and smooth endoplasmic reticulum); Rattus norvegicus [Grinna 1979]
- endoplasmic reticulum (rough endoplasmic reticulum); Bos taurus, Rattus norvegicus, Sus scrofa [Hettkamp 1982, Shailubhai 1991, Bause 1989]
- endoplasmic reticulum (with cytoplasmic tail, which is crucial for endoplasmic reticulum retention, thus there is a targeting mechanism relying on protein-protein interaction); Arabidopsis thaliana [Saint-Jore-Dupas 2006]
- endoplasmic reticulum rough endoplasmic reticulum; Gallus gallus [Elting 1980]
- lysosome; Cricetulus griseus, Homo sapiens [McVie-Wylie 2008, Zhu 2009]
- membrane; Bos taurus [Schweden 1986]
- membrane (X-2180, equally distributed between particulate and supernatant fractions); Saccharomyces cerevisiae [Kilker 1981]
- membrane (endoplasmic reticulum resident membrane protein, the 18-amino acid long transmembrane domain of GCSI is not sufficient to target this glycosidase in the endoplasmic reticulum membrane); Arabidopsis thaliana [Saint-Jore-Dupas 2006]
- membrane (integral membrane protein); Rattus norvegicus [Grinna 1979]
- membrane (membrane orientation); Rattus norvegicus [Shailubhai 1991]
- membrane (membrane-bound); Bos taurus, Entamoeba histolytica, Mammalia, Homo sapiens, Rattus norvegicus, Sus scrofa, Vigna radiata, Saccharomyces cerevisiae [Hettkamp 1984, Michael 1980, Zamarripa-Morales 1999, Herscovics 1999a, Rush 1998, Szumilo 1986, Hettkamp 1982, Kalz-Fuller 1995, Romero 1997, Jiang 1996, Shailubhai 1991, Bause 1989]
- membrane (microsomal membranes); Rattus norvegicus [Grinna 1980, Grinna 1979]
- membrane (proteolytic cleavage of the transmembrane form between residues Ala24 and Thr25 results in a soluble form); Saccharomyces cerevisiae [Dhanawansa 2002]
- membrane (transmembrane, endoplasmic reticular N-linked glycoprotein with distinct domains within its structure. It contains distinct membrane anchoring and luminally oriented catalytic domains, the enzyme has a cytoplasmically exposed tail); Rattus norvegicus [Shailubhai 1991]
- membrane (type-II transmembrane protein); Mammalia, Homo sapiens, Saccharomyces cerevisiae, Sus scrofa [Herscovics 1999a, Herscovics 1999b, Kalz-Fuller 1995, Kalz-Fuller 1996, Simons 1998, Romero 1997, Jiang 1996]
- membrane membrane-bound; Gallus gallus [Elting 1980]
- microsome; Rattus norvegicus, Saccharomyces cerevisiae, Bos taurus, Gallus gallus, Vigna radiata, Homo sapiens, Sus scrofa [Grinna 1980, Bause E.; Erkens 1986, Hettkamp 1984, Palcic 1999, Elting 1980, Szumilo 1986, Hettkamp 1982, Liu 1979, Kalz-Fuller 1995, Shailubhai 1987, Shailubhai 1991, Bause 1989, Schweden 1986, Hakamata 2004]
- microsome (localized in rough and smooth microsomes, located on the cisternal surface of microsomal vesicles); Rattus norvegicus [Grinna 1979]
- microsome (microsomal vesicles); Rattus norvegicus, Sus scrofa [Rush 1998]
- subcellular localization; Gallus gallus [Elting 1980]

References:
[Grinna 1980] Grinna, L.S.; Robbins, P.W. Substrate specificities of rat liver microsomal glucosidases which process glycoproteins (1980), J. Biol. Chem., 255, 2255-2258.
[Bause E.; Erkens 1986] Bause E.; Erkens, R.; Schweden, J.; Jaenicke, L. Purification and characterization of trimming glucosidase I from Saccharomyces cerevisiae (1986), FEBS Lett., 206, 208-212.
[Kilker 1981] Kilker, R.D.Jr.; Saunier, B.; Tkacz, J.S.; Herscovics, A. Partial purification from Saccharomyces cerevisiae of a soluble glucosidase which removes the terminal glucose from the oligosaccharide Glc3Man9GlcNAc2 (1981), J. Biol. Chem., 256, 5299-5303.
[Hettkamp 1984] Hettkamp, H.; Legler, G.; Bause, E. Purification by affinity chromatography of glucosidase I, an endoplasmic reticulum hydrolase involved in the processing of asparagine-linked oligosaccharides (1984), Eur. J. Biochem., 142, 85-90.
[Grinna 1979] Grinna, L.S.; Robbins, P.W. Glycoprotein biosynthesis. Rat liver microsomal glucosidases which process oligosaccharides (1979), J. Biol. Chem., 254, 8814-8818.
[Michael 1980] Michael, J.M.; Kornfeld, S. Partial purification and characterization of the glucosidases involved in the processing of asparagine-linked oligosaccharides (1980), Arch. Biochem. Biophys., 199, 249-258.
[Zamarripa-Morales 1999] Zamarripa-Morales, S.; Villagomez-Castro, J.C.; Calvo-Mendez, C.; Flores-Carreon, A.; Lopez-Romero, E. Entamoeba histolytica: identification and properties of membrane-bound and soluble alpha-glucosidases (1999), Exp. Parasitol., 93, 109-115.
[Herscovics 1999a] Herscovics, A. Importance of glycosidases in mammalian glycoprotein biosynthesis (1999), Biochim. Biophys. Acta, 1473, 96-107.
[Herscovics 1999b] Herscovics, A. Processing glycosidases of Saccharomyces cerevisiae (1999), Biochim. Biophys. Acta, 1426, 275-285.
[Palcic 1999] Palcic, M.M.; Scaman, C.H.; Otter, A.; Szpacenko, A.; Romaniouk, A.; Li, Y.X.; Vijay, I.K. Processing alpha-glucosidase I is an inverting glycosidase (1999), Glycoconj. J., 16, 351-355.
[Rush 1998] Rush, J.S.; Waechter, C.J. Topological studies on the enzymes catalyzing the biosynthesis of Glc-P-dolichol and the triglucosyl cap of Glc3Man9GlcNAc2-P-P-dolichol in microsomal vesicles from pig brain: use of the processing glucosidases I/II as latency markers (1998), Glycobiology, 8, 1207-1213.
[Kosuge 2000] Kosuge, T.; Tamura, T.; Nariuchi, H.; Toyoshima, S. Effect of inhibitors of glycopotein processing on cytokine secretion and production in anti CD3-stimulated T cells (2000), Biol. Pharm. Bull., 23, 1-5.
[Elting 1980] Elting, J.J.; Chen, W.W.; Lennarz, W.J. Characterization of a glucosidase involved in an initial step in the processing of oligosaccharide chains (1980), J. Biol. Chem., 255, 2325-2331.
[Szumilo 1986] Szumilo, T.; Kaushal, G.P.; Elbein, A.D. Purification and properties of glucosidase I from mung bean seedlings (1986), Arch. Biochem. Biophys., 247, 261-271.
[Hettkamp 1982] Hettkamp, H.; Bause, E.; Legler, G. Inhibition by nojirimycin and 1-deoxynojirimycin of microsomal glucosidases from calf liver acting on the glycoprotein oligosaccharides Glc1-3Man9GlcNAc2 (1982), Biosci. Rep., 2, 899-906.
[Liu 1979] Liu, T.; Stetson, B.; Turco, S.J.; Hubbard, S.C.; Robbins, P.W. Arrangement of glucose residues in the lipid-linked oligosaccharide precursor of asparaginyl oligosaccharides (1979), J. Biol. Chem., 254, 4554-4559.
[Kalz-Fuller 1995] Kalz-Fuller, B.; Bieberich, E.; Bause, E. Cloning and expression of glucosidase I from human hippocampus (1995), Eur. J. Biochem., 231, 344-351.
[Kalz-Fuller 1996] Kalz-Fuller, B.; Heidrich-Kaul, C.; N๖then, M; Bause, E.; Schwanitz, G. Localization of the human glucosidase I gene to chromosome 2p12-p13 by fluorescence in situ hybridization and PCR analysis of somatic cell hybrids (1996), Genomics, 34, 442-443.
[Simons 1998] Simons, J.F.; Ebersold, M.; Helenius, A. Cell wall 1,6-beta-glucan synthesis in Saccharomyces cerevisiae depends on ER glucosidases I and II, and the molecular chaperone BiP/Kar2p (1998), EMBO J., 17, 396-405.
[Romero 1997] Romero, P.A.; Dijkgraaf, G.J.P.; Shahinian, S.; Herscovics, A.; Bussey, H. The yeast CWH41 gene encodes glucosidase I (1997), Glycobiology, 7, 997-1004.
[Jiang 1996] Jiang, B.; Sheraton, J.; Ram, A.F.J.; Dijkgraaf, G.J.P.; Klis, F.M.; Bussey, H. CWH41 encodes a novel endoplasmic reticulum membrane N-glycoprotein involved in beta1,6-glucan assembly (1996), J. Bacteriol., 178, 1162-1171.
[Shailubhai 1987] Shailubhai, K.; Pratta, M.A.; Vijay, I.K. Purification and characterization of glucosidase I involved in N-linked glycoprotein processing in bovine mammary gland (1987), Biochem. J., 247, 555-562.
[Shailubhai 1991] Shailubhai, K.; Pukazhenthi, B.S.; Saxena, E.S.; Varma, G.M.; Vijay, I.K. Glucosidase I, a transmembrane endoplasmic reticular glycoprotein with a luminal catalytic domain (1991), J. Biol. Chem., 266, 16587-16593.
[Bause 1989] Bause, E.; Schweden, J.; Gross, A.; Orthen, B. Purification and characterization of trimming glucosidase I from pig liver (1989), Eur. J. Biochem., 183, 661-669.
[Schweden 1986] Schweden, J.; Borgmann, C.; Legler, G.; Bause, E. Characterization of calf liver glucosidase I and its inhibition by basic sugar analogs (1986), Arch. Biochem. Biophys., 248, 335-340.
[Dhanawansa 2002] Dhanawansa, R.; Faridmoayer, A.; Van der Merwe, G.; Li, Y.X.; Scaman, C.H. Overexpression, purification, and partial characterization of Saccharomyces cerevisiae processing alpha glucosidase I (2002), Glycobiology, 12, 229-234.
[Hakamata 2004] Hakamata, W.; Muroi, M.; Nishio, T.; Oku, T.; Takatsuki, A. Recognition properties of processing alpha-glucosidase I and alpha-glucosidase II (2004), J. Carbohydr. Chem., 23, 27-39.
[Faridmoayer 2004] Faridmoayer, A.; Scaman, C.H. An improved purification procedure for soluble processing alpha-glucosidase I from Saccharomyces cerevisiae overexpressing CWH41 (2004), Protein Expr. Purif., 33, 11-18.
[Faridmoayer 2007] Faridmoayer, A.; Scaman, C.H. Truncations and functional carboxylic acid residues of yeast processing alpha-glucosidase I (2007), Glycoconj. J., 24, 429-437.
[Ruddock 2006] Ruddock, L.W.; Molinari, M. N-glycan processing in ER quality control (2006), J. Cell Sci., 119, 4373-4380.
[Saint-Jore-Dupas 2006] Saint-Jore-Dupas, C.; Nebenfuehr, A.; Boulaflous, A.; Follet-Gueye, M.L.; Plasson, C.; Hawes, C.; Driouich, A.; Faye, L.; Gomord, V. Plant N-glycan processing enzymes employ different targeting mechanisms for their spatial arrangement along the secretory pathway (2006), Plant Cell, 18, 3182-3200.
[McVie-Wylie 2008] McVie-Wylie, A.J.; Lee, K.L.; Qiu, H.; Jin, X.; Do, H.; Gotschall, R.; Thurberg, B.L.; Rogers, C.; Raben, N.; OCallaghan, M.; Canfield, W.; Andrews, L.; McPherson, J.M.; Mattaliano, R.J. Biochemical and pharmacological characterization of different recombinant acid alpha-glucosidase preparations evaluated for the treatment of Pompe disease (2008), Mol. Genet. Metab., 94, 448-455.
[Kurakata 2008] Kurakata, Y.; Uechi, A.; Yoshida, H.; Kamitori, S.; Sakano, Y.; Nishikawa, A.; Tonozuka, T. Structural insights into the substrate specificity and function of Escherichia coli K12 YgjK, a glucosidase belonging to the glycoside hydrolase family 63 (2008), J. Mol. Biol., 381, 116-128.
[Zhu 2009] Zhu, Y.; Jiang, J.L.; Gumlaw, N.K.; Zhang, J.; Bercury, S.D.; Ziegler, R.J.; Lee, K.; Kudo, M.; Canfield, W.M.; Edmunds, T.; Jiang, C.; Mattaliano, R.J.; Cheng, S.H. Glycoengineered Acid alpha-Glucosidase With Improved Efficacy at Correcting the Metabolic Aberrations and Motor Function Deficits in a Mouse Model of Pompe Disease (2009), Mol. Ther., 17, 954-963.
[Chang 2009] Chang, J.; Wang, L.; Ma, D.; Qu, X.; Guo, H.; Xu, X.; Mason, P.M.; Bourne, N.; Moriarty, R.; Gu, B.; Guo, J.T.; Block, T.M. Novel imino sugar derivatives demonstrate potent antiviral activity against flaviviruses (2009), Antimicrob. Agents Chemother., 53, 1501-1508.
[Frade-Perez 2010] Frade-Perez, M.D.; Hernandez-Cervantes, A.; Flores-Carreon, A.; Mora-Montes, H.M. Biochemical characterization of Candida albicans alpha-glucosidase I heterologously expressed in Escherichia coli (2010), Antonie van Leeuwenhoek, 98, 291-298.
[Boulaflous 2009] Boulaflous, A.; Saint-Jore-Dupas, C.; Herranz-Gordo, M.; Pagny-Salehabadi, S.; Plasson, C.; Garidou, F.; Kiefer-Meyer, M.; Ritzenthaler, C.; Faye, L.; Gomord, V. Cytosolic N-terminal arginine-based signals together with a luminal signal target a type II membrane protein to the plant ER (2009), BMC Plant Biol., 9, 144.
[Rawlings 2009] Rawlings, A.; Lomas, H.; Pilling, A.; Lee, M.; Alonzi, D.; Rountree, J.; Jenkinson, S.; Fleet, G.; Dwek, R.; Jones, J.; Butters, T. Synthesis and biological characterisation of novel N-alkyl-deoxynojirimycin glucosidase inhibitors (2009), ChemBioChem, 10, 1101-1105.
[Miyazaki 2011] Miyazaki, T.; Matsumoto, Y.; Matsuda, K.; Kurakata, Y.; Matsuo, I.; Ito, Y.; Nishikawa, A.; Tonozuka, T. Heterologous expression and characterization of processing alpha-glucosidase I from Aspergillus brasiliensis ATCC 9642 (2011), Glycoconj. J., 28, 563-571.
[Sadat 2014] Sadat, M.A.; Moir, S.; Chun, T.W.; Lusso, P.; Kaplan, G.; Wolfe, L.; Memoli, M.J.; He, M.; Vega, H.; Kim, L.J.; Huang, Y.; Hussein, N.; Nievas, E.; Mitchell, R.; Garofalo, M.; Louie, A.; Ireland, D.C.; Grunes, C.; Cimbro, R.; Patel, V.; Holzapfel, G.; Salahuddin, D.; Bristol, T.; Adams, D.; Marciano, B.E. Glycosylation, hypogammaglobulinemia, and resistance to viral infections (2014), N. Engl. J. Med., 370, 1615-1625.
[Wang 2014] Wang, S.; Xu, Y.; Li, Z.; Zhang, S.; Lim, J.M.; Lee, K.O.; Li, C.; Qian, Q.; Jiang, d.e..A.; Qi, Y. OsMOGS is required for N-glycan formation and auxin-mediated root development in rice (Oryza sativa L.) (2014), Plant J., 78, 632-645.